methylarsonous acid detoxification III

Organisms with evidence: not recorded in this copy
Source: MetaCyc

Identifier: PWY-8269
Synonyms: MMAIII detoxification; monomethylarsonous acid detoxification; methylarsonite detoxification
Pathway class: Methylarsonous Acid Detoxification
Expected taxonomic range: Bacteria

Reactions in order:
1. methylarsonite + oxygen + a reduced unknown electron carrier => arsenous acid + methanol + an oxidized unknown electron carrier (EC 1.13.11.M19; RXN-22372)
   enzyme: methylarsonous acid demethylase, gene not recorded
